Organisms with evidence: Saccharomyces cerevisiae, Hominimerdicola alba 8, Arabidopsis thaliana, Escherichia coli K-12, Neurospora crassa, Synechococcus elongatus PCC 7942 = FACHB-805, Homo sapiens, Solanum lycopersicum, Escherichia coli str. K-12 substr. MG1655
Source: MetaCyc

Reactions in order:
1. ammonium + L-glutamate + ATP => H+ + L-glutamine + ADP + phosphate (EC 6.3.1.2)
   enzyme: glutamine synthetase [Saccharomyces cerevisiae], encoded by GLN1 (YPR035W)
   enzyme: glutamine synthetase [Ruminococcus albus], encoded by gluN (Q4ZH57); cofactors: Mg2+
   enzyme: glutamine synthetase [Arabidopsis thaliana], encoded by GLN1;4 (At5g16570), GLN1;1, GLN1;2, GLN1;3
   enzyme: glutamine synthetase [Escherichia coli], encoded by glnA (b3870); cofactors: Mn2+; inhibited by D,L-cyclohexanephosphinothricin (competitive), L-histidine, L-phosphinothricin (competitive), L-serine, glycine, L-alanine (competitive), 2-amino-3-(phosphomethylphosphinyl)propanoate, D-glucosamine 6-phosphate, D,L- γ-hydroxyphosphinothricin (competitive), CTP, AMP, γ-methylphosphinothricin (competitive), L-methionine-D,L-sulphoximine (competitive), L-tryptophan, carbamoyl phosphate, D,L-α-methylphosphinothricin (competitive)
   enzyme: glutamine synthetase, gene not recorded
   enzyme: glutamine synthetase [Arabidopsis thaliana], encoded by GLN2 (At5g35630); located in chloroplast, mitochondrion
   enzyme: glutamine synthetase [Neurospora crassa], encoded by gln-1 (B11H7.090)
   enzyme: L-glutamine synthetase [Synechococcus elongatus], encoded by glnT (Q31KU3)
   enzyme: glutamine synthetase [Homo sapiens], encoded by GLUL (P15104); cofactors: Mg2+
   enzyme: cytosolic glutamine synthetase, gene not recorded
   enzyme: glutamine synthetase [Synechococcus elongatus], encoded by glnN (Q31RW8), glnA (O50210)
   enzyme: glutamine synthetase [Solanum lycopersicum], encoded by GS1
   enzyme: glutamine synthetase [Escherichia coli], encoded by glnA
2. L-glutamine + 2-oxoglutarate + NADH + H+ => 2 L-glutamate + NAD+ (EC 1.4.1.14)
   enzyme: glutamate synthase [Saccharomyces cerevisiae], encoded by GLT1 (YDL171C)
   enzyme: glutamate synthase (NADH-dependent), gene not recorded; cofactors: a flavin; inhibited by L-aspartate (competitive), L-asparagine (competitive), oxaloacetate (competitive), L-glutamate (competitive), NAD+ (competitive)

Genes (14): GLN1, gluN, GLN1;4, glnA, GLN2, gln-1, glnT, GLUL, glnN, GLN1;1, GLN1;2, GLN1;3, GS1, GLT1

Pathway name: ammonia assimilation cycle I

Identifier: PWY-6963
Synonyms: GS/GOGAT pathway
Pathway class: Ammonia Assimilation
Part of: superpathway of ammonia assimilation (plants)
Sub-pathways: L-glutamine biosynthesis I; L-glutamate biosynthesis IV
Expected taxonomic range: Bacillariophyta; Fungi; Viridiplantae
